Pathway: N-acetylmuramate degradation
Organism: Mycolicibacterium smegmatis (strain ATCC 700084 / mc(2)155) (Mycobacterium smegmatis)

Class: Amino-sugar metabolism

Member: N-acetylmuramic acid 6-phosphate etherase, gene murQ (MSMEG_0193), UniProt A0QNX1, EC 4.2.1.126
  N-acetyl-D-muramate 6-phosphate + H2O = N-acetyl-D-glucosamine 6-phosphate + (R)-lactate [RHEA:26410]
  Evidence for the pathway: by sequence model
